Tekt1 (MGI:MGI:1333819)
Organism: Mus musculus
Type: Gene Ontology causal activity model

Other statements:
- Tekt1 (located in microtubule cytoskeleton) [direct assay: PMID 9786996]